OR8B4 (olfactory receptor, family 8, subfamily B, member 4)
Signalling relations curated in SPIKE. Organism: Homo sapiens.

Member of: Olfactory receptors-F8 (family)